RQC1 (SGD:S000002741)
Organism: Saccharomyces cerevisiae S288C
Type: Gene Ontology causal activity model

Annotated activities:
- RQC1 acts in rescue of stalled cytosolic ribosome [PMID 26943317]
- RQC1 acts in ribosome-associated ubiquitin-dependent protein catabolic process [PMID 23479637]
- RQC1 has ubiquitin-protein transferase activator activity; primary input RKR1 [PMID 28718767]
Other statements:
- RQC1 (located in cytoplasm) [PMID 14562095]
- RQC1 (part of RQC complex) [PMID 23178123]
- RQC1 (part of RQC complex) [PMID 23479637]